Organism: Homo sapiens
Source: UniProt keyword, keyword

Members (665):
ABRAXAS2, ACTR8, AHCTF1, AHR, AJUBA, AMBRA1, ANAPC1, ANAPC10, ANAPC11, ANAPC13, ANAPC15, ANAPC16, ANAPC2, ANAPC4, ANAPC5, ANAPC7, ANKLE2, ANKRD53, ANLN, ANXA11, APEX2, APPL1, APPL2, ARF6, ARHGEF2, ARL2, ARL3, ARL8A, ARL8B, ARPP19, ASPM, ATM, ATXN10, AURKA, AURKB, AURKC, AVPI1, BABAM1, BABAM2, BANP, BCCIP, BECN1, BEX2, BIN3, BIRC5, BIRC6, BLCAP, BOD1, BOD1L2, BORA
BRCA1, BRCA2, BRCC3, BRD7, BRINP1, BRINP2, BRINP3, BRSK1, BRSK2, BUB1, BUB1B, BUB3, CABLES1, CABLES2, CACUL1, CAMK1, CASP8AP2, CCAR1, CCAR2, CCDC124, CCDC66, CCNA1, CCNA2, CCNB1, CCNB2, CCNB3, CCND1, CCND2, CCND3, CCNDBP1, CCNE1, CCNE2, CCNF, CCNG1, CCNG2, CCNH, CCNK, CCNO, CCNT1, CCNT2, CCNY, CCPG1, CCSAP, CD2AP, CDC14A, CDC16, CDC20, CDC23, CDC25A, CDC25B
CDC25C, CDC26, CDC34, CDC45, CDC5L, CDC6, CDC7, CDC73, CDCA2, CDCA3, CDCA5, CDCA8, CDK1, CDK11A, CDK11B, CDK14, CDK2, CDK20, CDK2AP1, CDK3, CDK4, CDK5, CDK6, CDK7, CDKN1A, CDKN1B, CDKN1C, CDKN2A, CDKN2B, CDKN2C, CDKN2D, CDKN3, CDT1, CENPA, CENPC, CENPE, CENPF, CENPS, CENPT, CENPV, CENPW, CENPX, CEP131, CEP164, CEP250, CEP55, CEP63, CETN1, CETN2, CETN3
CGREF1, CGRRF1, CHAF1A, CHAF1B, CHEK1, CHEK2, CHFR, CHMP1A, CHMP1B, CHMP3, CHTF18, CHTF8, CIB1, CINP, CIT, CKAP2, CKAP5, CKS1B, CKS2, CLASP1, CLASP2, CLSPN, CLTA, CLTC, CNTRL, CNTROB, CREBL2, CROCC, CSNK1A1, CSNK2A1, CSNK2A2, CTCFL, CTDP1, CUL3, CUL4B, CUZD1, CYLD, DAB2IP, DBF4, DBF4B, DCDC1, DCLRE1A, DCTN1, DCTN3, DDIAS, DDIT3, DDX12P, DIS3L2, DLGAP5, DMC1
DMTF1, DSCC1, DSN1, DUSP1, DYNC1H1, DYNC1LI1, DYNLT1, DYNLT3, DYRK3, E2F1, E2F2, E2F3, E2F4, E2F6, E2F7, E2F8, E4F1, ECT2, EID1, EIF2AK4, EML3, EML4, ENSA, ENTR1, EP300, EPB41, EPB41L2, ERCC6L, ERH, ESCO1, ESCO2, EVI5, FAM107A, FAM32A, FAM83D, FANCD2, FANCI, FBXL7, FBXO31, FBXO5, FBXW11, FIGN, FOXM1, FOXN3, FOXO4, FSD1, FZR1, GADD45A, GADD45GIP1, GAK
GAS1, GAS2, GMNC, GMNN, GNAI1, GNAI2, GNAI3, GOLGA2, GPER1, GPSM2, GSPT2, H2AX, HACE1, HASPIN, HAUS1, HAUS2, HAUS3, HAUS4, HAUS5, HAUS6, HAUS7, HAUS8, HCFC1, HELLS, HEPACAM, HEPACAM2, HJURP, HMCN1, HMG20B, HMGA2, HNRNPU, IKZF1, INCENP, ING1, ING4, INO80, INSM1, INTS13, IST1, ITGB3BP, JTB, KAT2B, KATNA1, KATNB1, KCTD11, KDM8, KHDRBS1, KIF11, KIF13A, KIF18B
KIF20B, KIF23, KIF2A, KIF2B, KIF2C, KIFC1, KLHDC8B, KLHL13, KLHL18, KLHL21, KLHL22, KLHL42, KLHL9, KLK10, KLLN, KMT2E, KMT5A, KNL1, KNSTRN, KNTC1, KRT18, LATS1, LATS2, LIG1, LIG3, LIG4, LIN54, LIN9, LLGL2, LMLN, LRRCC1, LZTS1, LZTS2, MAD1L1, MAD2L1, MAD2L2, MAEA, MAP10, MAP3K20, MAP3K8, MAP9, MAPK1, MAPK12, MAPK13, MAPK3, MAPK4, MAPK6, MAPK7, MAPRE1, MAPRE2
MAPRE3, MARK4, MARVELD1, MASTL, MAU2, MCIDAS, MCM2, MCM3, MCM4, MCM5, MCM6, MCM7, MCM8, MCMBP, MCTS1, MDC1, MELK, MICAL3, MIS12, MIS18A, MIS18BP1, MISP, MITD1, MKI67, MLF1, MLH1, MNAT1, MPLKIP, MRPL41, MTBP, MTCL1, MTCL2, MYOG, NAE1, NASP, NBN, NCAPD2, NCAPD3, NCAPG, NCAPG2, NCAPH, NDC80, NDE1, NEDD1, NEDD9, NEK1, NEK11, NEK2, NEK3, NEK4
NEK6, NEK9, NIPBL, NPAT, NR3C1, NRDE2, NSL1, NSMCE2, NSUN2, NUDC, NUF2, NUMA1, NUP37, NUP43, NUPR2, NUSAP1, OIP5, P69208, PAFAH1B1, PAK4, PARD3, PARD3B, PARD6A, PARD6B, PARD6G, PCNP, PDCD2L, PDCD6IP, PDS5A, PDS5B, PELO, PHF13, PHF8, PIK3C3, PIM1, PIM2, PIM3, PIMREG, PIN1, PKMYT1, PKN2, PLK1, PLK3, PLK5, PMF1, POC5, POGZ, PPM1D, PPP1CA, PPP1CB
PPP1CC, PPP1R1C, PPP2R2D, PPP6C, PRC1, PRCC, PRKCD, PRKCE, PRNP, PRPF40A, PRR5, PSME3, PSRC1, PTP4A1, PTTG1, PYHIN1, RAB11A, RAB11FIP3, RABGAP1, RACGAP1, RACK1, RAD17, RAD21, RAD50, RAE1, RALA, RALB, RAN, RASSF1, RASSF2, RASSF4, RB1, RB1CC1, RBBP4, RBBP8, RBL1, RBL2, RBM38, RCBTB1, RCC1, RCC2, RECQL5, REEP3, REEP4, RFPL1, RGCC, RGS14, RGS2, RHNO1, RHOA
RIF1, RINT1, RIOK2, RNF8, RPS3, RPS6KA1, RPS6KA3, RPS6KB1, RUVBL1, SAC3D1, SAPCD2, SASS6, SDE2, SEH1L, SENP5, SEPTIN1, SEPTIN10, SEPTIN11, SEPTIN12, SEPTIN14, SEPTIN2, SEPTIN3, SEPTIN4, SEPTIN5, SEPTIN6, SEPTIN7, SEPTIN9, SETDB2, SGO1, SGO2, SGSM3, SIAH1, SIAH2, SIK1, SIRT2, SKA1, SKA2, SKA3, SMARCB1, SMC1A, SMC1B, SMC2, SMC3, SMC4, SMC5, SMPD3, SNX18, SNX33, SNX9, SON
SPAG5, SPAG8, SPAST, SPC24, SPC25, SPDL1, SPDYA, SPDYC, SPECC1L, SPICE1, SPIN1, SPIN2A, SPIN2B, SPOUT1, SRC, SSNA1, STAG1, STAG2, STAG3, STEAP3, STK10, STK11, STOX1, STRADA, STRADB, SUV39H1, SUV39H2, SYCE1, SYCE2, SYCE3, SYCP1, SYCP2, SYCP3, TACC1, TACC3, TAF1, TAF1L, TBRG1, TENT4B, TERF1, TERF2, TET2, TEX14, TFDP1, TFDP2, THAP1, THAP5, TICRR, TIMELESS, TIPIN
TLK1, TLK2, TM4SF5, TMEM250, TMPRSS11A, TNKS, TP53, TP53BP2, TP73, TPPP, TPR, TPX2, TRIM21, TRIM39, TRIOBP, TRNP1, TSG101, TSPYL2, TTC19, TTC28, TUSC2, TXLNG, TXNIP, TXNL4A, TXNL4B, UBA3, UBE2C, UBE2I, UBE2S, UHRF1, UHRF2, URGCP, USP16, USP17L2, USP2, USP22, USP3, USP37, USP39, USP44, USP50, USP8, USP9X, VASH1, VPS4A, VPS4B, VRK1, WAPL, WASL, WDR6
WEE1, WTAP, YTHDF2, ZBTB49, ZC3HC1, ZFYVE19, ZFYVE26, ZMYND11, ZNF16, ZNF207, ZNF830, ZNRD2, ZW10, ZWILCH, ZWINT

Category: Cell cycle